MNXR107765: acetyl-CoA:cortisol O-acetyltransferase

Reaction: acetyl-CoA + cortisol = cortisol 21-acetate + CoA
Mass and charge balanced.
EC numbers: 2.3.1.27 (cortisol O-acetyltransferase)

The same reaction in each source database:
- KEGG R02837 (acetyl-CoA:cortisol O-acetyltransferase): Acetyl-CoA + Cortisol <=> CoA + Cortisol 21-acetate
- MetaCyc CORTISOL-O-ACETYLTRANSFERASE-RXN: acetyl-CoA + cortisol => cortisol 21-acetate + coenzyme A
- Rhea 17073: cortisol + acetyl-CoA = cortisol 21-acetate + CoA
- ModelSEED rxn02036 (Acetyl-CoA:cortisol O-acetyltransferase; R02837; acetyl-CoA:cortisol O-acetyltransferase; corticosteroid acetyltransferase; corticosteroid-21-O-acetyltransferase; cortisol O-acetyltransferase; cortisol acetyltransferase): Acetyl-CoA + Cortisol = CoA + Cortell
